Olfr1102 (MGI:MGI:3030936)
GO-CAM causal activity model. Organism: Mus musculus.

Annotated activities:
- Or5t17 acts causally upstream of or within G protein-coupled receptor signaling pathway [PMID 14611657]
- Or5t17 acts causally upstream of or within sensory perception of smell [PMID 14611657]
- Or5t17 has olfactory receptor activity [PMID 14611657]
Other statements:
- Or5t17 (located in membrane) [PMID 14611657]